Ortholog: Straboviridae putative RNA-DNA and DNA-DNA helicase ATPase
KEGG ortholog K26926
